A human signalling or metabolic network element (an asterisk marks a variant)

[Definition]
GDP-Fuc -- SLC35C1 -> GDP-Fuc(Golgi)

[Steps]
1) GDP-Fuc (GDP-L-fucose) is converted or moved to GDP-Fuc(Golgi) (GDP-L-fucose) by SLC35C1.

[Metabolites]
  GDP-L-fucose (G10615)

[Genes]
  SLC35C1; solute carrier family 35 member C1 (GeneID 55343)

The network described above: Transport of GDP-fucose
KEGG network element N00824, Homo sapiens
Type: Reference

[Network maps]
  N-Glycan biosynthesis (nt06015)
  Blood group carbohydrate antigen biosynthesis (nt06035)
